MNXR201871: 2,4,6-trichlorophenol monooxygenase

Reaction: 2,6-dichlorobenzoquinone (MNXM164089) + H2O (WATER) = 2 H(+) (MNXM1) + chloride (MNXM735978) + 2-chloro-6-hydroxy-1,4-benzoquinone (MNXM819484)
Mass and charge balanced.
Compounds:
- 2,6-dichlorobenzoquinone (MNXM164089; chebi:147298), C6H2Cl2O2, charge 0, SMILES O=C1C=C(Cl)C(=O)C(Cl)=C1
- H2O (WATER; mnx:WATER), H2O, charge 0, SMILES [H]O[H]
- H(+) (MNXM1; mnx:PROTON), H, charge 1, SMILES [H+]
- chloride (MNXM735978; chebi:17996), Cl, charge -1, SMILES [Cl-]
- 2-chloro-6-hydroxy-1,4-benzoquinone (MNXM819484; chebi:147300), C6H2ClO3, charge -1, SMILES O=C1C=C([O-])C(=O)C(Cl)=C1
EC numbers: 1.14.14.173 (2,4,6-trichlorophenol monooxygenase)

The same reaction in each source database:
- KEGG R13142: 2,6-Dichloro-p-benzoquinone + H2O <=> 2-Chloro-6-hydroxy-1,4-benzoquinone + Cl-
- MetaCyc RXN-23522: 2,6-dichloro-1,4-benzoquinone + H2O => 2-chloro-6-hydroxy-1,4-benzoquinone + chloride + H+
- Rhea 73235: 2,6-dichlorobenzoquinone + H2O = 2-chloro-6-hydroxy-1,4-benzoquinone + chloride + 2 H(+)
